Pathway figure: T-cell development
Paper: Programming for T-lymphocyte fates: modularity and mechanisms. Ellen V. Rothenberg. Genes Dev. 2019 Sep 1;33(17-18):1117-1135. PMC6719619, Figure 1
Text mining of the figure suggests these Homo sapiens genes: ZBTB16, TBX21, RUNX3, GATA3

Caption: Schematic of T-cell development. Stages of αβ T-cell development are shown, with approximate timing of cell identity choice (gold fill), TCR gene rearrangement and selection (red–brown fill), and effector type choice (blue–gray fill; arrows). Developmental stages dependent on continued Notch signaling are indicated. For conventional αβ T cells, invariant natural killer T (iNKT) cells, and innate lymphoid cells (ILCs; lymphoid non-T cells), the distinct killer and various “helper” effector types (TH, NKT, or ILC types 1, 2, and 3 or 17) are shown with the key transcription factors that define them. T-lineage stage surface markers are as follows: (DP) CD4+ CD8+; (DN) CD4− CD8−; (ETP) Kit+ CD25− CD44+ DN; (DN2a) Kit++ CD25+ CD44+ DN; (DN2b) Kit+ CD25+ CD44+; (DN3a) Kit− CD25+ CD44−; (DN3b) Kit− CD25+ CD44− CD28+; (DN4) Kit− CD25− CD44− CD28+. TCRβ gene rearrangement occurs in DN3a stage. TCRα gene rearrangement occurs in DP stage. γδ T cells diverge from the αβ T-cell pathway at the stages indicated and undergo fast intrathymic effector specialization (effector type 1 and effector type 17; not shown) concomitant with TCR expression.
